Reaction: 2,3-Dehydro-UWM6 <=> Dehydrorabelomycin
KEGG reaction R09343

## Equation
2,3-Dehydro-UWM6 <=> Dehydrorabelomycin

## Compounds
- Dehydrorabelomycin (C12390, C19H12O5)
- 2,3-Dehydro-UWM6 (C18679, C19H16O5)

## Substrate-product pairs
- Dehydrorabelomycin / 2,3-Dehydro-UWM6 (RC02515)

## Pathways
- Biosynthesis of type II polyketide products (map01057)

## Orthologs
- bifunctional hydroxylase/dehydrase (jadH, K15928)
